MNXR202554: reaction in the MetaNetX namespace

Reaction: acetoin (MNXM1092472) + H(+) (MNXM1) + NH4(+) (MNXM729302) + NADPH (MNXM738702) = 3-aminobutan-2-ol (MNXM147766) + NADP(+) (MNXM5) + H2O (WATER)
Mass and charge balanced.
Compounds:
- acetoin (MNXM1092472; chebi:15688), C4H8O2, charge 0, SMILES CC(=O)C(C)O
- H(+) (MNXM1; mnx:PROTON), H, charge 1, SMILES [H+]
- NH4(+) (MNXM729302; chebi:28938), H4N, charge 1, SMILES [H][N+]([H])([H])[H]
- NADPH (MNXM738702; chebi:57783), C21H26N7O17P3, charge -4, SMILES NC(=O)C1=CN([C@@H]2O[C@H](COP(=O)([O-])OP(=O)([O-])OC[C@H]3O[C@@H](N4C=NC5=C4N=CN=C5N)[C@H](OP(=O)([O-])[O-])[C@@H]3O)[C@@H](O)[C@H]2O)C=CC1
- 3-aminobutan-2-ol (MNXM147766; chebi:195440), C4H12NO, charge 1, SMILES CC([NH3+])C(C)O
- NADP(+) (MNXM5; chebi:58349), C21H25N7O17P3, charge -3, SMILES NC(=O)C1=CC=C[N+]([C@@H]2O[C@H](COP(=O)([O-])OP(=O)([O-])OC[C@H]3O[C@@H](N4C=NC5=C4N=CN=C5N)[C@H](OP(=O)([O-])[O-])[C@@H]3O)[C@@H](O)[C@H]2O)=C1
- H2O (WATER; mnx:WATER), H2O, charge 0, SMILES [H]O[H]

The same reaction in each source database:
- Rhea 76931: 3-aminobutan-2-ol + NADP(+) + H2O = acetoin + NH4(+) + NADPH + H(+)
